Visualization of plant cell wall lignification using fluorescence-tagged monolignols
Visualization of plant cell wall lignification using fluorescence-tagged monolignols. Yuki Tobimatsu, et al. Plant J. 2013 Nov;76(3):357-366. PMC4238399, F1

Monolignols and fluorescence-tagged monolignol analogs.(a) Chemical structures of monolignols, fluorescence-tagged monolignols, and DMAC and NBD fluorophores used in this study.(b) Incorporation of fluorescence-tagged monolignols into lignin polymers via radical cross-coupling reactions initiated by plant oxidoreductases. A typical pathway via a β–O–4-type cross-coupling reaction is shown.(c) Synthesis of DMAC- and NBD-tagged monolignol analogs. Reagents and conditions: i, dihydropyran, pyridinium p-toluenesulfonate, dichloromethane, rt.; ii, diisobutylaluminum hydride, toluene-tetrahydrofuran, 0°C; iii, ethyl bromoacetate, potassium hydride, tetrahydrofuran, 0°C then rt.; iv, lithium hydroxide, ethanol–water, 0°C, then 0.1 m hydrochloric acid, 0°C; v, 1-ethyl-3-(3-dimethylaminopropyl)carbodiimide, 4-dimethylaminopyridine, dimethylformamide, rt.Boc = t-butoxycarbonyl group; Et = ethyl group; THP = tetrahydropyranyl group.
